Mybpc3 (MGI:MGI:102844)
Organism: Mus musculus
Type: Gene Ontology causal activity model

Annotated activities:
- Mybpc3 acts causally upstream of or within myosin filament assembly (occurs in cardiac muscle tissue) [PMID 17254601]
- Mybpc3 acts causally upstream of or within sarcomere organization [PMID 16224063]
- Mybpc3 acts causally upstream of or within cardiac muscle contraction [PMID 16380103]
- Mybpc3 acts causally upstream of or within regulation of heart contraction [PMID 15059932]
- Mybpc3 acts causally upstream of or within regulation of heart rate [PMID 10532952]
- Mybpc3 acts causally upstream of or within muscle contraction [PMID 8618961]
- Mybpc3 acts causally upstream of or within heart morphogenesis [PMID 10545522]
- Mybpc3 acts causally upstream of or within myosin filament assembly (occurs in heart right ventricle) [PMID 17254601]
- Mybpc3 has myosin heavy chain binding; input Myh6 [PMID 17075052]
- Mybpc3 has structural constituent of cytoskeleton [PMID 8618961]
Other statements:
- Mybpc3 (located in A band) [PMID 10532952]
- Mybpc3 (located in cytoskeleton) [PMID 8618961]
- Mybpc3 (located in myofibril) [PMID 10545522]
- Mybpc3 (located in sarcomere) [PMID 17075052]